OR2A4 (Homo sapiens): relations recorded in Comparative Toxicogenomics Database
This database curates links between chemicals and genes. Its gene-to-gene pairs are inferred by rule, often only because both genes are linked to the same chemical, so the cited papers may not show a direct effect.

OR2A4 is affected by CGP 52608 [PMID 28238834]; Lactic Acid [PMID 30851411]; aflatoxin B1 [PMID 27153756]; aristolochic acid A [PMID 33212167]; benzo[a]pyrene [PMID 27901495]; cadmium dichloride [PMID 26472689]; methotrexate [PMID 24449571].
OR2A4 is in a complex with RORA.